Organism: Trichophyton mentagrophytes (strain ATCC MYA-4681 / CBS 112371) (Arthroderma benhamiae)

Member: N-acetylglucosaminyl-phosphatidylinositol de-N-acetylase, gene ARB_03399, UniProt D4B4K9, EC 3.5.1.89
  a 6-(N-acetyl-alpha-D-glucosaminyl)-1-(1,2-diacyl-sn-glycero-3-phospho)-1D-myo-inositol + H2O = a 6-(alpha-D-glucosaminyl)-1-(1,2-diacyl-sn-glycero-3-phospho)-1D-myo-inositol + acetate [RHEA:11660]
  Location: Endoplasmic reticulum membrane; Single-pass type II membrane protein
  Function: Involved in the second step of GPI biosynthesis. De-N-acetylation of N-acetylglucosaminyl-phosphatidylinositol (By similarity).
  Evidence for the pathway: by similarity

Pathway: glycosylphosphatidylinositol-anchor biosynthesis (glycolipid biosynthesis) in Trichophyton mentagrophytes (strain ATCC MYA-4681 / CBS 112371) (Arthroderma benhamiae).
